GRX2 (SGD:S000002921)
Organism: Saccharomyces cerevisiae S288C
Type: Gene Ontology causal activity model

Annotated activities:
- GRX2 has disulfide oxidoreductase activity [mutant phenotype: PMID 9571241]
- GRX2 has glutathione peroxidase activity [direct assay: PMID 12684511]
- GRX2 has glutathione transferase activity [direct assay: PMID 12684511]
- GRX2 acts in cellular response to oxidative stress [mutant phenotype: PMID 9571241]
- GRX2 acts in glutathione metabolic process [genetic interaction: PMID 23242256]
Other statements:
- GRX2 (located in cytosol) [direct assay: PMID 11958675]
- GRX2 (located in mitochondrion) [high throughput direct assay: PMID 16823961]
- GRX2 (located in nucleus) [high throughput direct assay: PMID 26928762]